(R)-pantothenate biosynthesis in Shewanella baltica (strain OS223)

Class: Cofactor biosynthesis

Sub-pathway: (R)-pantothenate from (R)-pantoate and beta-alanine
Step 1 of 1: Pantothenate synthetase, gene panC (Sbal223_0867), UniProt B8EDX3, EC 6.3.2.1
  (R)-pantoate + beta-alanine + ATP = (R)-pantothenate + AMP + diphosphate + H(+) [RHEA:10912]
  Location: Cytoplasm
  Evidence for the pathway: by sequence model
